Signaling by Serotonin/Dopamine
Organism: Homo sapiens
Source: CellPhoneDB v5

Ligand -> receptor pairs (+ joins subunits):
Dopamine (made or released through DDC+SLC18A1) -> DRD2 (ligand-receptor)
Dopamine (made or released through DDC+SLC18A1) -> DRD1 (ligand-receptor)
Dopamine (made or released through DDC+SLC18A1) -> DRD4 (ligand-receptor)
Dopamine (made or released through DDC+SLC18A1) -> DRD5 (ligand-receptor)
Dopamine (made or released through DDC+SLC18A1) -> DRD3 (ligand-receptor)
Dopamine (made or released through DDC+SLC18A2) -> DRD2 (ligand-receptor)
Dopamine (made or released through DDC+SLC18A2) -> DRD1 (ligand-receptor)
Dopamine (made or released through DDC+SLC18A2) -> DRD4 (ligand-receptor)
Dopamine (made or released through DDC+SLC18A2) -> DRD5 (ligand-receptor)
Dopamine (made or released through DDC+SLC18A2) -> DRD3 (ligand-receptor)
Dopamine (made or released through DDC+SLC6A3) -> DRD2 (ligand-receptor)
Dopamine (made or released through DDC+SLC6A3) -> DRD1 (ligand-receptor)
Dopamine (made or released through DDC+SLC6A3) -> DRD4 (ligand-receptor)
Dopamine (made or released through DDC+SLC6A3) -> DRD5 (ligand-receptor)
Dopamine (made or released through DDC+SLC6A3) -> DRD3 (ligand-receptor)
Ldopa (made or released through TYR) -> GPR143 (ligand-receptor)
SerotoninDopamin (made or released through DDC) -> HTR3E (ligand-receptor)
SerotoninDopamin (made or released through DDC) -> HTR3B (ligand-receptor)
SerotoninDopamin (made or released through DDC) -> HTR1A (ligand-receptor)
SerotoninDopamin (made or released through DDC) -> DRD2 (ligand-receptor)
SerotoninDopamin (made or released through DDC) -> DRD1 (ligand-receptor)
SerotoninDopamin (made or released through DDC) -> DRD4 (ligand-receptor)
SerotoninDopamin (made or released through DDC) -> DRD5 (ligand-receptor)
SerotoninDopamin (made or released through DDC) -> HTR1D (ligand-receptor)
SerotoninDopamin (made or released through DDC) -> HTR1B (ligand-receptor)
SerotoninDopamin (made or released through DDC) -> HTR2A (ligand-receptor)
SerotoninDopamin (made or released through DDC) -> HTR2C (ligand-receptor)
SerotoninDopamin (made or released through DDC) -> HTR1E (ligand-receptor)
SerotoninDopamin (made or released through DDC) -> HTR1F (ligand-receptor)
SerotoninDopamin (made or released through DDC) -> HTR7 (ligand-receptor)
SerotoninDopamin (made or released through DDC) -> DRD3 (ligand-receptor)
SerotoninDopamin (made or released through DDC) -> HTR2B (ligand-receptor)
SerotoninDopamin (made or released through DDC) -> HTR3A (ligand-receptor)
SerotoninDopamin (made or released through DDC) -> HTR5A (ligand-receptor)
SerotoninDopamin (made or released through DDC) -> HTR6 (ligand-receptor)
SerotoninDopamin (made or released through DDC) -> HTR4 (ligand-receptor)
SerotoninDopamin (made or released through DDC) -> HTR3D (ligand-receptor)
SerotoninDopamin (made or released through DDC) -> HTR3C (ligand-receptor)
b-PEA (made or released through DDC) -> TAAR1 (ligand-receptor)

Ligand-side genes: DDC (Aromatic-L-amino-acid decarboxylase); SLC18A1 (Chromaffin granule amine transporter); SLC18A2 (Synaptic vesicular amine transporter); SLC6A3 (Sodium-dependent dopamine transporter); TYR (Tyrosinase)
Receptor genes: DRD1 (Dopamine receptor D1); DRD2 (Dopamine receptor D2); DRD3 (Dopamine receptor D3); DRD4 (Dopamine receptor D4); DRD5 (Dopamine receptor D5); GPR143 (G protein-coupled receptor 143); HTR1A (5-hydroxytryptamine receptor 1A); HTR1B (5-hydroxytryptamine receptor 1B); HTR1D (5-hydroxytryptamine receptor 1D); HTR1E (5-hydroxytryptamine receptor 1E); HTR1F (5-hydroxytryptamine receptor 1F); HTR2A (5-hydroxytryptamine receptor 2A); HTR2B (5-hydroxytryptamine receptor 2B); HTR2C (5-hydroxytryptamine receptor 2C); HTR3A (5-hydroxytryptamine receptor 3A); HTR3B (5-hydroxytryptamine receptor 3B); HTR3C (5-hydroxytryptamine receptor 3C); HTR3D (5-hydroxytryptamine receptor 3D); HTR3E (5-hydroxytryptamine receptor 3E); HTR4 (5-hydroxytryptamine receptor 4); HTR5A (5-hydroxytryptamine receptor 5A); HTR6 (5-hydroxytryptamine receptor 6); HTR7 (5-hydroxytryptamine receptor 7); TAAR1 (Trace amine-associated receptor 1)